Enzyme: Deleted entry
EC 1.8.99.1
Class: Oxidoreductases > Acting on a sulfur group of donors > With unknown physiological acceptors

[Comment]
- Deleted entry: sulfite reductase. Now covered by EC 1.8.1.2, assimilatory sulfite reductase (NADPH) and EC 1.8.7.1, assimilatory sulfite reductase (ferredoxin).

[History]
- EC 1.8.99.1 created 1972, deleted 2015
